7,9,12-Decaketide intermediate 3 (cpd19597) in ModelSEED biochemistry

formula C20H19O8RS, charge 0; SMILES *SC(=O)CC(=O)CC(=O)Cc1cccc(O)c1C(=O)CC(=O)CC(=O)CC(C)=O

KEGG C18332

Formed in:
- 7,9,12-Decaketide intermediate 2 <=> 2 H2O + 7,9,12-Decaketide intermediate 3 (rxn16126, EC 4.2.1.-)
Consumed in:
- 7,9,12-Decaketide intermediate 3 <=> 12-Deoxynogalonic acid (rxn16166)
- 7,9,12-Decaketide intermediate 3 <=> UWM6 (rxn16181)